Pathway figure: Functional gene networks identified using Ingenuity Pathway Analysis (IPA) from differentially expressed genes between the control and treated discs
Paper: An organ culture system to model early degenerative changes of the intervertebral disc II: profiling global gene expression changes. Dessislava Z Markova, et al. Arthritis Res Ther. 2013;15(5):R121-R121. PMC3978582, Figure 3
Candidate Homo sapiens genes, from OCR of the figure and alias matching: CFLAR, GLRX, PKD2, RNASE4, MARCKS, EZR, CD44, HMOX1, BGN, E2F6, EGR1, SIK1, ITGA1, MXD1, CREB1, GADD45A, ERRFI1, MNS1

Caption: Functional gene networks identified using Ingenuity Pathway Analysis (IPA) from differentially expressed genes between the control and treated discs. (A) Network-1: cell death, cell cycle, and DNA replication, recombination, and repair (score 31). (B) Network-2: cellular growth and proliferation, tissue development, and cancer (score 27). Node color indicates degree of overexpression (red) and the degree of downregulation (green). Colored nodes represent genes of focus, whereas genes in uncolored nodes were not identified as being differentially expressed and were consequently integrated into the networks based on information in the IPA database.
